# 5-methyldeoxycytidine-5'-phosphate kinase
EC 2.7.4.19
Class: Transferases > Transferring phosphorus-containing groups > Phosphotransferases with a phosphate group as acceptor
Systematic name: ATP:5-methyldeoxycytidine-5'-phosphate phosphotransferase

[Reaction]
ATP + 5-methyldeoxycytidine 5'-phosphate = ADP + 5-methyldeoxycytidine diphosphate

[Reactions in KEGG]
ATP + Deoxy-5-methylcytidylate <=> ADP + 5-Methyldeoxycytidine diphosphate (R04235)

[Substrates]
ATP; 5-methyldeoxycytidine 5'-phosphate

[Products]
ADP; 5-methyldeoxycytidine diphosphate

[Comment]
The enzyme, from phage XP-12-infected Xanthomonas oryzae, converts m5dCMP into m5dCDP and then into m5dCTP.

[History]
EC 2.7.4.19 created 1984

[References]
Wang RY et al. A bacteriophage-induced 5-methyldeoxycytidine 5'-monophosphate kinase. Biochim Biophys Acta 696:31-6 (1982) PMID:7082669
